L-arginine degradation via ADI pathway in Lactococcus lactis subsp. cremoris (Streptococcus cremoris)

Class: Amino-acid degradation

Sub-pathway: carbamoyl phosphate from L-arginine
Step 2 of 2: Ornithine carbamoyltransferase, catabolic, gene arcB (LL2036), UniProt P0C2U1, EC 2.1.3.3
  carbamoyl phosphate + L-ornithine = L-citrulline + phosphate + H(+) [RHEA:19513]
  Location: Cytoplasm
